Caption: Local innate immune activation or tissue stress can initiate a cytokine milieu capable of stimulating nearby memory T cells in the absence of TCR ligation. The synergy of IL-15 and TL1a in the presence of IL-12, IL-18 can increase expression of multiple pro-inflammatory cytokines from memory T cells. Such innate stimulation of CD4 and CD8 T cells has been observed in bacterial infection models in which IL-18R signaling contributes to the production of IFN-γ and host protection against pathogenic bacteria (Right). This non-cognate pathway might be particularly for the host if a pathogen evades antigen presentation or if a co-infection is present. However, innate stimulation of memory T cells in mucosal tissues might also induce or perpetuate harmful inflammatory responses (Left).
Paper: Divergent behavior of mucosal memory T cells. Oanh H. Pham, et al. Mucosal Immunol. ;8(4):731-734. PMC4930071, F1
Pathway figure: Divergent behavior of mucosal memory T cells
